A KEGG ortholog group

Functional classification
- KEGG Orthology (KO) > Brite Hierarchies > Protein families: genetic information processing > Mitochondrial biogenesis
- Mitochondrial biogenesis > Mitochondrial DNA transcription, translation, and replication factors > Mitochondrial transcription and translation factors > Other mitochondrial DNA transcription and translation factors

The ortholog described above: FAST kinase domain-containing protein 3
KEGG ortholog K27755
Symbol: FASTKD3

Genes in model organisms
- Homo sapiens (human): FASTKD3
- Mus musculus (house mouse): Fastkd3
- Rattus norvegicus (rat): Fastkd3
- Danio rerio (zebrafish): fastkd3

References
- Simarro M et al. Fast kinase domain-containing protein 3 is a mitochondrial protein essential for cellular respiration. Biochem Biophys Res Commun 401:440-6 (2010) doi:10.1016/j.bbrc.2010.09.075
